ABCD1 (ATP-binding cassette, sub-family D (ALD), member 1)
Signalling relations curated in SPIKE. Organism: Homo sapiens.

Interacts with: ABCD3 (Y2H) [PMID 10551832, 17145710]; ABCD1 (Y2H) [PMID 10551832]; ABCD1 (Y2H) [PMID 10551832]